A human disease entry

## Genes
  VEGFA (polymorphism) (vascular endothelial growth factor A)

## Pathways
  AGE-RAGE signaling pathway in diabetic complications (hsa04933)

## Drugs
  Becaplermin
  Tapentadol hydrochloride (DPN)
  Pregabalin
  Duloxetine hydrochloride

Name of this disease: Diabetic neuropathy
KEGG disease H01459
Category: Endocrine and metabolic disease; Nervous system disease

Diabetic neuropathies (DNs) are nerve-damaging disorders caused by diabetes. Diabetic neuropathy broadly comprises generalized symmetric polyneuropathies (acute sensory, chronic sensorimotor, autonomic) and asymmetric (focal and multifocal) neuropathies (cranial, truncal, focal-limb, proximal-motor, coexisting chronic inflammatory demyelinating), which affect all organs and systems. Of all types, diabetic sensorimotor polyneuropathy (DSPN), also called distal symmetric neuropathy, is the most typical form. Typical symptoms vary from person to person, but may include numbness, tingling, pain, or weakness that typically starts in the feet and progresses up the legs. This pattern of neuropathy shows a progressive distal axonopathy. It has been reported that vascular endothelial growth factor A is associated with DNs development and progression.

## Parent group
  Microvascular complications of diabetes

## Classification
  Human diseases in ICD-11 classification > 08 Diseases of the nervous system > Disorders of nerve root, plexus or peripheral nerves > Polyneuropathy > 8C03  Other secondary polyneuropathy

## Comment
  Pregabalin [DR:D02716] (US and EU approved)

## Cross-references
  ICD-11: 8C03.0
  MeSH: D003929
  OMIM: 603933

## References
  Vinik A et al. Diabetic neuropathies: clinical manifestations and current treatment options. Nat Clin Pract Endocrinol Metab 2:269-81 (2006) doi:10.1038/ncpendmet0142
  Gupta A and Gupta Y. Diabetic neuropathy: Part 1. J Pak Med Assoc 64:714-8 (2014)
  Bansal V et al. Diabetic neuropathy. Postgrad Med J 82:95-100 (2006) doi:10.1136/pgmj.2005.036137
  Witzel II et al. Identifying Common Genetic Risk Factors of Diabetic Neuropathies. Front Endocrinol (Lausanne) 6:88 (2015) doi:10.3389/fendo.2015.00088
